Curated chemical-gene interactions, Comparative Toxicogenomics Database
Organism: Sus scrofa

Effects on cell and tissue processes:
- the compound results in decreased NADH dehydrogenase (ubiquinone) activity, in Brain, Mitochondria (PMID 25195527)
- the compound results in decreased succinate dehydrogenase (ubiquinone) activity, in Brain, Mitochondria (PMID 25195527)

Compound: (3R)-((2,3-dihydro-5-methyl-3-((4-morpholinyl)methyl)pyrrolo-(1,2,3-de)-1,4-benzoxazin-6-yl)(1-naphthalenyl))methanone (MeSH C070417)
